MNXR112888: 9,10-epoxystearate hydrolase

Reaction: (9S,10R)-epoxy-octadecanoate + H2O = 9,10-dihydroxyoctadecanoate
Mass and charge balanced.
EC numbers: 3.3.2.-; 3.3.2.10 (soluble epoxide hydrolase)

The same reaction in each source database:
- KEGG R09465 (9,10-epoxystearate hydrolase): 9,10-Epoxystearate + H2O <=> 9,10-Dihydroxystearate
- Rhea 45352: 9,10-epoxyoctadecanoate + H2O = 9,10-dihydroxyoctadecanoate
- SABIO-RK 7921: H2O + 9,10-Epoxystearic acid = 9,10-Dihydroxystearic acid
- ModelSEED rxn16305 (9,10-epoxystearate hydrolase; R09465): H2O + cis-9,10-Epoxystearic acid = 9,10-Dihydroxystearate
